Kinetic measurements of one enzymatic reaction
Taeniopygia guttata: unspecific monooxygenase (EC 1.14.14.1). Source: Nicotine kinetics in zebra finches in vivo and in vitro (PMID 23530019).
  - forward direction; tissue liver; rate law Michaelis-Menten; pH 7.4, 37 °C; Vmax 9.333e-10 ± 3.333e-11 mol s^-1 g^-1, concentration(unknown compound) 0.5 mg/ml, Km(Nicotine) 9.6e-05 ± 7e-06 M, Vmax/Km(Nicotine) 0.009833 ± 0.5 l g^-1 s^-1, concentration(NADPH) 0.001 M, concentration(Nicotine) 0 to 0.001 M

Reaction: H+ + NADPH + O2 + Nicotine <-> 2 H+ + H2O + NADP+ + Cotinine (SABIO-RK)